Caption: Sialic acid synthesis pathway. The biosynthesis of sialic acid (Neu5Ac) occurs in the cytosol, where glucose undergoes several modifications to become UDP-GlcNAc. The UDP-GlcNAC 2-epimerase activity of GNE/MNK then epimerises UDP-GlcNAc into ManNAc, after which its ManNAc kinase activity further converts this to ManNAc-6-P, which is then converted in several steps to the downstream product CMP-sialic acid. CMP-sialic acid is utilized by the Golgi complex to sialylate glycoconjugates. CMP-sialic acid can feedback-inhibit the UDP-GlcNAc 2-epimerase enzymatic activity in its allosteric site. For more details, see text.
Paper: Hereditary Inclusion Body Myopathy: A Decade of Progress. Marjan Huizing, et al. Biochim Biophys Acta. ;1792(9):881-887. PMC2748147, F2
Pathway figure: Sialic acid synthesis pathway
